Law2020 - SIR model of COVID-19 transmission in Malyasia with time-varying parameters (BioModels BIOMD0000000982)

Organism: Homo sapiens; Severe acute respiratory syndrome coronavirus 2
Publication: PMID 33303925
Annotated as: DOID:0080600

The susceptible-infectious-removed (SIR) model offers the simplest framework to study transmission dynamics of COVID-19, however, it does not factor in its early depleting trend observed during a lockdown. We modified the SIR model to specifically simulate the early depleting transmission dynamics of COVID-19 to better predict its temporal trend in Malaysia. The classical SIR model was fitted to observed total (I total), active (I) and removed (R) cases of COVID-19 before lockdown to estimate the basic reproduction number. Next, the model was modified with a partial time-varying force of infection, given by a proportionally depleting transmission coefficient, [Formula: see text] and a fractional term, z. The modified SIR model was then fitted to observed data over 6 weeks during the lockdown. Model fitting and projection were validated using the mean absolute percent error (MAPE). The transmission dynamics of COVID-19 was interrupted immediately by the lockdown. The modified SIR model projected the depleting temporal trends with lowest MAPE for I total, followed by I, I daily and R. During lockdown, the dynamics of COVID-19 depleted at a rate of 4.7% each day with a decreased capacity of 40%. For 7-day and 14-day projections, the modified SIR model accurately predicted I total, I and R. The depleting transmission dynamics for COVID-19 during lockdown can be accurately captured by time-varying SIR model. Projection generated based on observed data is useful for future planning and control of COVID-19.

Compartments: Malayasia (size 1) NCIT:C16814

Species
- Susceptible: initial 3.268e+07; NCIT:C171133
- Infected: initial 728; NCIT:C171133
- Removed: initial 62; NCIT:C171133

Reactions
1. Susceptible_to_Infected: Susceptible => Infected
   modifier: Infected
   rate = Malayasia * Rate_Law_for_reaction(z, beta, Susceptible, Infected, N)
   NCIT:C128320
2. Infected_to_Removed: Infected => Removed
   rate = Malayasia * delta * Infected
   NCIT:C25746

Rules and equations
- delta = Trigger_Stage_1 * 0.025 + Trigger_Stage_2 * 0.042 + Trigger_Stage_3 * 0.05
- p = Trigger_Stage_1 * 0.0784 + Trigger_Stage_2 * 0.045 + Trigger_Stage_3 * 0.0466
- z = Trigger_Stage_1 * 0.4374 + Trigger_Stage_2 * 0.3914 + Trigger_Stage_3 * 0.4047
- N = Infected + Removed + Susceptible
- I_total = Infected + Removed
- beta = beta_0 * (1 - p)^time

Functions
- Rate_Law_for_reaction(z, beta_t, S, I, N) = z * beta_t * S * I / N

Parameters
beta_0 = 0.4114; Trigger_Stage_1 = 0; Trigger_Stage_2 = 0; Trigger_Stage_3 = 1